FUCA1 (Tissue alpha-L-fucosidase, P04066), Homo sapiens

Lipid metabolism enzyme curated in SwissLipids (SLP:000001407). Curated reactions: 2.

- alpha-L-fucosyl-(1->2)-beta-D-galactosyl-(1->4)-N-acetyl-beta-D-glucosaminyl-(1->3)-beta-D-galactosyl-(1->4)-beta-D-glucosyl-(11')-N-acyl-sphing-4-enine + H2O => beta-D-galactosyl-(1->4)-N-acetyl-beta-D-glucosaminyl-(1->3)-beta-D-galactosyl-(1->4)-beta-D-glucosyl-(11)-ceramide + L-fucose [RHEA:48225]
- H2O + alpha-L-fucosyl-(1->2)-beta-D-galactosyl-(1->4)-N-acetyl-beta-D-glucosaminyl-(1->3)-beta-D-galactosyl-(1->4)-beta-D-glucosyl-(11')-N-acyl-sphinganine => L-fucose + beta-D-galactosyl-(1->4)-N-acetyl-beta-D-glucosaminyl-(1->3)-beta-D-galactosyl-(1->4)-beta-D-glucosyl-(11')-N-acyl-sphinganine [RHEA:49309]